Relations of Homo sapiens CRYGA in Comparative Toxicogenomics Database, through Pathway Commons
This database curates links between chemicals and genes. Its gene-to-gene pairs are inferred by rule, often only because both genes are linked to the same chemical, so the cited papers may not show a direct effect.

CRYGA is affected by CGP 52608 [PMID 28238834]; Resveratrol [PMID 23557933]; tebuconazole [PMID 30458266].
CRYGA is in a complex with RORA.